Reaction: (S)-scoulerine + [Reduced NADPH---hemoprotein reductase] + O2 = (S)-cheilanthifoline + [Oxidized NADPH---hemoprotein reductase] + 2 H2O
Not balanced or not checked.
Compounds:
- (S)-scoulerine (MNXM1302; chebi:17129), C19H21NO4, charge 0, SMILES COC1=CC2=C(C=C1O)[C@@H]1CC3=C(CN1CC2)C(O)=C(OC)C=C3
- [Reduced NADPH---hemoprotein reductase] (MNXM728239; keggC:C03024)
- O2 (MNXM735438; chebi:15379), O2, charge 0, SMILES O=O
- (S)-cheilanthifoline (MNXM1968; chebi:16233), C19H19NO4, charge 0, SMILES COC1=CC2=C(C=C1O)[C@@H]1CC3=C(CN1CC2)C1=C(C=C3)OCO1
- [Oxidized NADPH---hemoprotein reductase] (MNXM729103; keggC:C03161)
- H2O (WATER; mnx:WATER), H2O, charge 0, SMILES [H]O[H]

The same reaction in each source database:
- KEGG: (S)-Scoulerine + [Reduced NADPH---hemoprotein reductase] + Oxygen <=> (S)-Cheilanthifoline + [Oxidized NADPH---hemoprotein reductase] + 2 H2O

Names: (S)-scoulerine,[reduced NADPH---hemoprotein reductase]:oxygen oxidoreductase [(S)-cheilanthifoline-forming]; (S)-cheilanthifoline synthase
EC numbers: 1.14.19.65 ((S)-cheilanthifoline synthase)
Source identifiers: KEGG R03834
MetaNetX MNXR148391
